Relations of Homo sapiens PHF23 in Comparative Toxicogenomics Database, through Pathway Commons

PHF23 is affected by 2-methylcholine [PMID 21179406]; Arsenic [PMID 25304211]; FR900359 [PMID 37730182]; N(alpha)-methyl-L-tryptophan [PMID 31054353]; aflatoxin B1 [PMID 27153756]; atrazine [PMID 22378314]; benzo[a]pyrene diol epoxide I [PMID 20382639]; caffeine [PMID 35688186]; coumarin [PMID 35688186]; cyclosporin A [PMID 25562108, 27989131]; ethyl methanesulfonate [PMID 23649840]; formaldehyde [PMID 20655997, 23649840]; iron dichloride [PMID 35984750]; ivermectin [PMID 32959892]; lead(0) [PMID 28903495, 31636367]; leflunomide [PMID 28988120]; methotrexate [PMID 24449571]; methyl methanesulfonate [PMID 23649840]; nickel atom [PMID 23195993]; paracetamol [PMID 21420995, 33387578]; trichostatin A [PMID 24935251, 28542535]; urethane [PMID 28818685]; valproic acid [PMID 19101580, 20546886, 21427059, 24935251, 25979313, 29154799].